LOX-1 signaling mechanistically links atherosclerosis, hypertension, and diabetes
LOX-1 in atherosclerosis: biological functions and pharmacological modifiers. Suowen Xu, et al. Cell Mol Life Sci. ;70(16):2859-2872. PMC4142049, F3

LOX-1 signaling mechanistically links atherosclerosis, hypertension, and diabetes. oxLDL binding to LOX-1 affects NO catabolism by two mechanisms: (1) increased ROS production, which not only reacts with intracellular NO, resulting in the formation of cytotoxic peroxynitrite (ONOO–) but also down-regulates eNOS, thereby decreasing NO bioavailability; (2) oxLDL, through LOX-1 receptor activates arginase II, competing with eNOS for use of the substrate l-arginine, thus, down-regulating NO formation, and contributing to vascular dysfunction. Persistently increased ROS can activate multiple signaling pathways within vascular cells, such as PI3K/Akt, MAPK (p38, ERK and JNK), PKA, PKC, PTK, and p66Shc. These pathways further activate the redox-sensitive NF-κB pathway, increase NF-κB binding to LOX-1 promoter, and orchestrate LOX-1 expression in atherosclerosis. Alternatively, SIRT1 deacetylates NF-κB to suppress the expression of LOX-1. LOX-1 is also the target gene of other transcription factors, such as AP-1, Oct-1, and PPAR-γ. AGEs act as a ligand of LOX-1 and can upregulate LOX-1 expression via PI3K/mTORC2/Akt pathway. In light of the cross-talk between AT1R and LOX-1, and potentially between RAGE and LOX-1, LOX-1 may provide a mechanistic link between atherosclerosis, hypertension, and diabetes. Ang-II angiotensin-II, oxLDL oxidized LDL, AGEs advanced glycation end-products, AT1R Ang-II type 1 receptor, RAGE receptor of advanced glycation end-products, NO nitric oxide, eNOS endothelial NO synthase, SIRT1 sirtuin-1, mTORC2 mammalian target of rapamycin complex 2, PI3K phosphatidylinositol 3-kinases, MAPK mitogen-activated protein kinases, ERK extracellular regulated protein kinases, JNK c-Jun N-terminal kinase, PKA protein kinase A, PKC protein kinase C, PTK protein tyrosine kinase, p66Shc 66-kDa isoform of Shc adaptor proteins, NF-κB nuclear factor-kappa B, AP-1 activator protein-1, Oct-1 octamer-binding protein 1, PPAR-γ peroxisome proliferator-activated receptor-gamma

Automatic matches of the figure's words to Homo sapiens gene names (unchecked): AR, MTOR, C2, SIRT1
Automatic matches of the figure's words to Mus musculus gene names (unchecked): Ar, Mtor, C2, Rictor, Sirt1
